MNXR112709: reaction in the MetaNetX namespace

Reaction: 2-oxo-2H-pyran-4,6-dicarboxylate (MNXM1211) + 2 H(+) (MNXM1) + methanol (MNXM729799) = 4-Carboxy-2-hydroxy-6-methoxy-6-oxohexa-2,4-dienoate (MNXM738809)
Mass and charge balanced.
Compounds:
- 2-oxo-2H-pyran-4,6-dicarboxylate (MNXM1211; chebi:58304), C7H2O6, charge -2, SMILES O=C1C=C(C(=O)[O-])C=C(C(=O)[O-])O1
- H(+) (MNXM1; mnx:PROTON), H, charge 1, SMILES [H+]
- methanol (MNXM729799; chebi:17790), CH4O, charge 0, SMILES [H]OC([H])([H])[H]
- 4-Carboxy-2-hydroxy-6-methoxy-6-oxohexa-2,4-dienoate (MNXM738809; chebi:81691), C8H8O7, charge 0, SMILES COC(=O)/C=C(\C=C(\O)C(=O)O)C(=O)O

The same reaction in each source database:
- KEGG R09274: 4-Carboxy-2-hydroxy-6-methoxy-6-oxohexa-2,4-dienoate <=> 2-Pyrone-4,6-dicarboxylate + Methanol
